Organism: Bacillus anthracis (strain A0248)

Sub-pathway: heme O from protoheme
Step 1 of 1: Protoheme IX farnesyltransferase, gene ctaB (BAA_4180), UniProt C3P6V2, EC 2.5.1.141
  heme b + (2E,6E)-farnesyl diphosphate + H2O = Fe(II)-heme o + diphosphate [RHEA:28070]
  Location: Cell membrane; Multi-pass membrane protein
  Evidence for the pathway: by sequence model

Pathway: heme O biosynthesis (porphyrin-containing compound metabolism) in Bacillus anthracis (strain A0248).
